Relations of Homo sapiens GDI2 in Comparative Toxicogenomics Database, through Pathway Commons
Gene-to-gene relations here were derived automatically, often by joining two papers through a shared chemical. They need not mean that one gene acts on the other.

GDI2 has its state changed by ABCC1 [PMID 12018890, 23052202, 26598702]; AQP7 [PMID 11972053, 32406909]; AQP9 [PMID 11972053, 15336539, 16968895, 19100828, 19341753, 23563754 and 3 more]; AS3MT [PMID 28537708, 32406909]; CSF3 [PMID 22940758, 26598702]; CTSL [PMID 23968587, 32406909]; FLOT1 [PMID 22669515, 25895662]; FLOT2 [PMID 22669515, 25895662]; GSTO1 [PMID 16930657, 32406909]; OGA; PNP [PMID 12928150, 19248796, 32406909]; SLC2A1 [PMID 17064664, 26598702]; SLCO1B1 [PMID 16479312, 32406909].
GDI2 is affected by 1-chloro-2,4-dinitrobenzene; 4,4'-sulfonyldiphenol [PMID 34186270]; Arsenic [PMID 25304211]; Arsenic Trioxide [PMID 26598702]; Bisphenol B [PMID 34186270]; acrolein [PMID 32699268]; all-trans-retinoic acid [PMID 33167477]; alpha-pinene [PMID 32699268]; aristolochic acid A [PMID 33212167]; arsenite(3-) [PMID 32406909]; bisphenol A [PMID 24909818, 31601247, 31629898, 34186270, 35999755]; caffeine [PMID 35688186]; carmustine [PMID 15980968]; chloropicrin [PMID 26352163]; cobalt dichloride [PMID 19376846]; copper(II) sulfate [PMID 19549813]; crocidolite asbestos [PMID 29523930]; dicrotophos [PMID 28302478]; diethylstilbestrol [PMID 36621641]; doxorubicin [PMID 29803840]; enzyme inhibitor [PMID 23301498]; fulvestrant [PMID 31601247]; ivermectin [PMID 32959892]; ketoconazole [PMID 36621641]; menadione [PMID 20044591].
GDI2 is affected by ozone [PMID 32699268, 35430440]; paracetamol [PMID 29067470, 33387578]; phenol red [PMID 31629898]; ribonucleotide; rotenone [PMID 33512557]; silicon dioxide [PMID 25895662]; valproic acid [PMID 23179753, 25979313]; volatile organic compound [PMID 32699268]; zoledronic acid [PMID 28871336].
GDI2 is in a complex with G3BP1.